EC 2.7.1.218: fructoselysine 6-kinase (BRENDA)
MetaCyc pathways: fructoselysine and psicoselysine degradation

Wiame, E.; Van Schaftingen, E. Fructoselysine 3-epimerase, an enzyme involved in the metabolism of the unusual Amadori compound psicoselysine in Escherichia coli (2004), Biochem. J., 378, 1047-1052 .
Organisms: Escherichia coli
Protein: frlD (P45543)
Function: physiological function (non-oxidative metabolism of psicoselysine and fructoselysine in Escherichia coli involves fructoselysine 6-kinase (YhfQ/FrlD) and fructoselysine 6-phosphate deglycase (YhfN/FrlB), as well as a putative transporter (YhfM/FrlA). These three proteins are encoded by the frl (fructoselysine) operon)

Wiame, E.; Delpierre, G.; Collard, F.; Van Schaftingen, E. Identification of a pathway for the utilization of the amadori product fructoselysine in Escherichia coli (2002), J. Biol. Chem., 277, 42523-42529 .
Organisms: Escherichia coli
Protein: frlD (P45543)
Substrates and products: ATP + 1-deoxy-1-morpholinofructose -> ADP + 6-phospho-1-deoxy-1-morpholinofructose (poor substrate); ATP + fructosylglycine -> ADP + 6-phospho-D-fructosylglycine (poor substrate); ATP + N6-(D-fructosyl)-L-lysine -> ADP + N6-(6-phospho-D-fructosyl)-L-lysine; enzyme catalyzes the ATP-dependent phosphorylation of fructoselysine to fructoselysine 6-phosphate
KM: 0.018 mM for N6-(D-fructosyl)-L-lysine (pH 7.1, 30°C); 0.05 mM for ATP (pH 7.1, 30°C); 24 mM for 1-deoxy-1-morpholinofructose (pH 7.1, 30°C); 80 mM for fructosylglycine (pH 7.1, 30°C)
Function: physiological function (Escherichia coli can grow on fructoselysine as an energetic substrate at a rate of about one-third of that observed with glucose. Extracts of cells grown on fructoselysine catalyze the phosphorylation of fructoselysine and a delayed formation of glucose 6-phosphate from this substrate. Enzymes of the Yhf operon are responsible for the reactions)
Subunits: monomer (1 * 28332, calculated)
Molecular weight: 28000 Da (gel filtration)
Cloning: expression in Escherichia coli
Names used: frlD; YhfQ